Pathway figure: Diverse genetic architectures lead to the same cryptic phenotype in a yeast cross
Paper: Diverse genetic architectures lead to the same cryptic phenotype in a yeast cross. Matthew B. Taylor, et al. Nat Commun. 2016;7:11669. PMC4895441, F4

Caption: A simplified portrait of the Ras pathway is presented. Components of the Ras pathway and other identified proteins are colour coded by whether they can result in the rough phenotype when mutated (red), harbour cryptic variants (green) or are unlikely to harbour functionally distinct alleles that affect colony morphology in the cross (black). IRA2 and SFL1 are coloured as both green and red because they fall into two of the aforementioned classes. Most of the genes that uncover the rough phenotype when mutated or possess cryptic variants function in Ras signalling and Ras-dependent transcriptional regulation. Certain proteins, namely End3, Mds3 and Trr1, do not act directly in the Ras pathway, but have been shown to either influence or be influenced by the Ras activity. Our results also suggest that Irc8 might have some functional relationship to the Ras pathway.
